NAD(P)+ transhydrogenase (Si-specific)
EC 1.6.1.1
Class: Oxidoreductases > Acting on NADH or NADPH > With NAD+ or NADP+ as acceptor
Systematic name: NADPH:NAD+ oxidoreductase (Si-specific)
Also called: pyridine nucleotide transhydrogenase; transhydrogenase; NAD(P)+ transhydrogenase; nicotinamide adenine dinucleotide (phosphate) transhydrogenase; NAD+ transhydrogenase; NADH transhydrogenase; nicotinamide nucleotide transhydrogenase; NADPH-NAD+ transhydrogenase; pyridine nucleotide transferase; NADPH-NAD+ oxidoreductase; NADH-NADP+-transhydrogenase; NADPH:NAD+ transhydrogenase; H+-Thase; non-energy-linked transhydrogenase; NADPH:NAD+ oxidoreductase (B-specific); NAD(P)+ transhydrogenase (B-specific)

[Reaction]
* NADPH + NAD+ = NADP+ + NADH

[Reactions in KEGG]
* NADPH + NAD+ <=> NADP+ + NADH (R00112)

[Substrates]
* NADPH; NAD+

[Products]
* NADP+; NADH

[Pathways]
* Nicotinate and nicotinamide metabolism (map00760)
* Metabolic pathways (map01100)

[Comment]
* The enzyme from Azotobacter vinelandii is a flavoprotein (FAD). It is Si-specific with respect to both NAD+ and NADP+. See EC 1.6.1.3, NAD(P)+ transhydrogenase, for enzymes whose stereo specificity is not known.

[Orthologs]
* NAD(P) transhydrogenase (sthA, udhA, K00322): E. coli sthA

[History]
* EC 1.6.1.1 created 1961, modified 1986, modified 2013

[References]
* HUMPHREY GF. The distribution and properties of transhydrogenase from animal tissues. Biochem J 65:546-50 (1957) PMID:13412660
* You KS. Stereospecificity for nicotinamide nucleotides in enzymatic and chemical hydride transfer reactions. CRC Crit Rev Biochem 17:313-451 (1985) PMID:3157549
